Organism: Homo sapiens
Source: miRTarBase
Content: experimentally tested microRNA to target interactions; genes are those of the organism named

Weak evidence from HITS-CLIP, PMID 19536157 (37):
FSTL3 PTCD1 ZDHHC22 MEF2D RETSAT HARS1 SLC12A3 GPR137C PXDN UBD HLCS PAFAH2 ADCY5 TMEM178B ATP5MF-PTCD1 DKK3 RNF146 ZNF619 LHX5 DDX42 CBL ATRN VTI1A NUDT16 TMEM151A
MED8 CYSLTR2 MAPK1 C1D GJB1 TMEM44 LRRC4 B4GALNT3 TMT1A DIP2A FKRP LRSAM1

Weak evidence from HITS-CLIP, PMID 23313552 (4):
- PEBP1 (phosphatidylethanolamine binding protein 1)
- SLC39A10 (solute carrier family 39 member 10)
- SPATA2 (spermatogenesis associated 2)
- ZBTB44 (zinc finger and BTB domain containing 44)

Weak evidence from HITS-CLIP, PMID 23824327 (185):
A1CF, ABCA12, ADAM19, ADCY6, ADPRH, AK2, AKAP13, ALDH1A2, ANGPTL2, ANTXR2, AP5B1, ARFGEF3, ARSL, ATP6AP1L, ATXN7, ATXN7L3, BACH2, BAHD1, BLOC1S5, BNC2, C1orf50, C6orf132, CALHM5, CAPRIN1, CCDC9B,
CCR5, CCRL2, CD28, CD68, CDH8, CGGBP1, CLNK, CYBB, CYP2B6, DCAF7, DENR, DNAJC16, DUSP28, DUSP4, EEIG2, EMX2, EPCIP, EPHX2, ETF1, FAM110A, FAM167B, FAM221B, FAM43B, FAXC, FBXO2,
FBXO31, FCRL4, FOXK2, GAN, GJD3, GK5, GPR107, GPR45, GRID1, GRSF1, GTF2H5, HRK, HTR1F, IFT38, IL2RA, IQCE, KCNJ6, KCNQ3, KCTD11, KCTD7, KLHL12, KRT32, LCOR, LHFPL2, LINC00598,
LIPC, LRIG1, LRRC3C, LRRC47, LSAMP, LZTR1, MAGEB4, MAPK14, MCTP1, MCU, MDFI, MEX3A, MKKS, MRM3, MRPS27, MYO1F, MYO5A, MYOCD, NEURL1B, NFE2L1, ODF4, ONECUT3, PAIP2B, PALM2AKAP2, PAOX,
PATJ, PHF3, PITPNM3, PLXNA3, POU2F1, PPP1R3G, PRLR, PSMB5, PTGIS, PTPN14, QTMAN, RAB11FIP4, RAB5B, RAD51L3-RFFL, RAP2B, RAPGEF1, RBM28, RCOR1, RFFL, RUNDC1, SAMD12, SEC63, SEMA3E, SEMA3G, SEMA4G,
SERPINA4, SERPINF2, SH2D4A, SH3PXD2A, SHISA6, SLC1A1, SLC22A6, SLC25A32, SLC27A2, SLC43A2, SLC5A12, SLC6A4, SLC7A6OS, SMAD6, SMG7, SNAI2, SP1, SP9, SPIB, SPTLC2, SRD5A1, SRGAP1, SRM, SRRM4, SSTR3,
STC2, STRBP, SURF6, SYAP1, SZRD1, TBC1D13, TDRD6, TECPR2, TFAP2A, TLNRD1, TLX1, TMEM170B, TMEM198, TMEM239, TMEM87B, TNS3, TRIM33, TRIM66, TSKU, TXLNB, UBXN11, UNC13D, VPS13D, XKR4, ZBTB16,
ZBTB20, ZBTB21, ZNF22, ZNF362, ZNF398, ZNF48, ZNF638, ZNF644, ZSCAN22, ZWILCH

Weak evidence from HITS-CLIP, PMID 24906430 (1):
LINS1

Weak evidence from HITS-CLIP, PMID 27418678 (2):
- AKAP11 (A-kinase anchoring protein 11)
- PRKAR2A (protein kinase cAMP-dependent type II regulatory subunit alpha)

Weak evidence from HITS-CLIP, PMID 28735896 (2):
CPE, ZSWIM5

Weak evidence from PAR-CLIP, PMID 20371350 (5):
- RUNDC3B (RUN domain containing 3B)
- CCNT1 (cyclin T1)
- VAV3 (vav guanine nucleotide exchange factor 3)
- MTMR10 (myotubularin related protein 10)
- BACH1 (BTB domain and CNC homolog 1)

Weak evidence from PAR-CLIP, PMID 21572407 (9):
- RNF20 (ring finger protein 20)
- HOXA10 (homeobox A10)
- MIER3 (MIER family member 3)
- GDE1 (glycerophosphodiester phosphodiesterase 1)
- TBC1D8 (TBC1 domain family member 8)
- ZDHHC16 (zDHHC palmitoyltransferase 16)
- KMT2D (lysine methyltransferase 2D)
- GABARAPL1 (GABA type A receptor associated protein like 1)
- MBNL1 (muscleblind like splicing regulator 1)

Weak evidence from PAR-CLIP, PMID 22012620 (9):
- SLCO1B3 (solute carrier organic anion transporter family member 1B3)
- CCDC43 (coiled-coil domain containing 43)
- TMEM74B (transmembrane protein 74B)
- CSNK2A1 (casein kinase 2 alpha 1)
- TBPL2 (TATA-box binding protein like 2)
- SRARP (steroid receptor associated and regulated protein)
- QKI (QKI, KH domain containing RNA binding)
- ADRB1 (adrenoceptor beta 1)
- CDKN1B (cyclin dependent kinase inhibitor 1B)

Weak evidence from PAR-CLIP, PMID 22100165 (2):
PTPRG, MAGEB10

Weak evidence from PAR-CLIP, PMID 23446348 (1):
MTA3

Weak evidence from PAR-CLIP, PMID 23592263 (7):
CAPN15, DYNLL2, DYRK3, PLCXD3, PLD6, PPP6R1, THY1

Weak evidence from PAR-CLIP, PMID 27292025 (4):
- AK3 (adenylate kinase 3)
- BARHL1 (BarH like homeobox 1)
- MIMS2 (mitochondrial inner membrane structural 2)
- TACC2 (transforming acidic coiled-coil containing protein 2)

microRNA: hsa-miR-4685-3p
